Iodine
KEGG compound C01382
Also called: I2; Diiodine

Properties
  Formula: I2
  Exact mass: 253.8089
  Mol weight: 253.81

Reactions
  2 Iodide + Hydrogen peroxide + 2 H+ <=> Iodine + 2 H2O (R02810, EC 1.11.1.8)
  Hydroiodic acid + 3-Iodo-L-tyrosine <=> Iodine + L-Tyrosine (R03539, EC 1.11.1.8)
  Hydroiodic acid + 3,5-Diiodo-L-tyrosine <=> 3-Iodo-L-tyrosine + Iodine (R03973, EC 1.11.1.8)
  [Thyroglobulin]-L-tyrosine + Iodine <=> [Thyroglobulin]-3-iodo-L-tyrosine + Hydroiodic acid (R08520, EC 1.11.1.8)
  [Thyroglobulin]-3-iodo-L-tyrosine + Iodine <=> [Thyroglobulin]-3,5-diiodo-L-tyrosine + Hydroiodic acid (R08521, EC 1.11.1.8)

Pathways
  Autoimmune thyroid disease (map05320)

Comment
  Same as: D00108

Cross-references
  CAS: 7553-56-2
  PubChem: 4577
  ChEBI: 17606
  PDB-CCD: I2I[PDBj]
  NIKKAJI: J44.423E
